Complex: Mating-type MATalpha1-MCM1 complex
Organism: Saccharomyces cerevisiae S288C
Complex Portal accession: CPX-693
Assembly: Heterotetramer

Transcriptional activator with a role in determining the three cell types of Saccharomyces cerevisiae: the a and alpha haploid cells and the a/alpha diploid cell type. Binds P-primeQ promoter elements to activate the expression of alpha-specific genes.

Gene Ontology: DNA binding, bending (GO:0008301); transcriptional activator activity, RNA polymerase II transcription regulatory region sequence-specific binding (GO:0001228); RNA polymerase II transcription factor complex (GO:0090575); sequence-specific double-stranded DNA binding (GO:1990837)

Components:
- MATALPHA1 (Mating-type protein ALPHA1, UniProt P0CY06), 2 copies
- MCM1 (Pheromone receptor transcription factor, UniProt P11746), 2 copies

Evidence: biological system reconstruction evidence based on paralogy evidence used in manual assertion (ECO:0005546)